(-)threo-iso(homo)3citrate (cpd15909) in ModelSEED biochemistry

formula C9H11O7, charge -3, mass 231.0; SMILES O=C([O-])CCCC[C@H](C(=O)[O-])[C@@H](O)C(=O)[O-]; InChIKey NLOCBSDWTSPKMJ-CAHLUQPWSA-K

Synonyms: (-)-threo-1-Hydroxy-1,2,6-hexanetricarboxylic acid; (-)-threo-Iso(homo)3-citrate; (-)threo-1-hydroxy-1,2,6-hexanetricarboxylate; (-)threo-1-hydroxy-1,2,6-hexanetricarboxylic acid; (1R,2S)-1-hydroxyhexane-1,2,6-tricarboxylate; (2R,3S)-iso(homo)3citrate; (2R,3S)-isotrihomocitrate; 1-Hydroxyhexane-1,2,6-tricarboxylate

KEGG C16600; MetaCyc CPD-336; ChEBI 177881; BiGG tih3cit

Formed in:
- H2O + cis-(homo)3aconitate <=> (-)threo-iso(homo)3citrate (rxn10469, EC 4.2.1.114)
- (R)-(homo)3citrate <=> (-)threo-iso(homo)3citrate (rxn40205)
Consumed in:
- NAD + (-)threo-iso(homo)3citrate <=> NADH + CO2 + 2-oxooctanedioic acid (rxn10611)
- NAD + (-)threo-iso(homo)3citrate <=> NADH + CO2 + 2-Oxosuberate (rxn39887)